# Lorcainide
KEGG drug group DG00202

[Class]
- Cardiovascular agent
- DG01653  Antiarrhythmics
- DG01652  Class I antiarrhythmic agent
- DG01650  Class Ic antiarrhythmic agent

[Members]
- D08020  Lorcainide (INN)
- D04778  Lorcainide hydrochloride (USAN)

[Comment]
- ATC code: C01BC07
